Pathway figure: ETC-1002 activates AMPK and inhibits ACL to regulate lipid and carbohydrate metabolism
Paper: AMP-activated protein kinase and ATP-citrate lyase are two distinct molecular targets for ETC-1002, a novel small molecule regulator of lipid and carbohydrate metabolism. Stephen L. Pinkosky, et al. J Lipid Res. 2013 Jan;54(1):134-151. PMC3520520, F11
Candidate Homo sapiens genes, from OCR of the figure and alias matching: PCK2, PRKAA1, CHPT1, PRKAA2, ACACB, ACLY, ACACA

Caption: ETC-1002 activates AMPK and inhibits ACL to regulate lipid and carbohydrate metabolism. In liver, ETC-1002 free acid activates the AMPK pathway, which reduces the activities of key rate-limiting enzymes of lipid (HMGR and ACC) and carbohydrate (PEPCK and G6Pase) synthesis. ETC-1002 is also converted to ETC-1002-CoA by ACS and directly inhibits ACL. Inhibition of ACL results in a reduction in cytosolic acetyl-CoA, a common substrate supporting fatty acid and sterol synthesis, as well as reduces HMG-CoA and malonyl-CoA levels. AMPK-dependent inhibitory ACC phosphorylation and reduced enzyme substrate decrease malonyl-CoA levels, deinhibit CPT-1, and increase fatty acid mitochondrial transport for β-oxidation. The combination of AMPK activation and ACL inhibition reduces lipid and glucose synthesis from the substrate and signals transduction levels. ACC, acetyl-CoA carboxylase; ACS, acyl-CoA synthetase; β-Ox, β-oxidation; CPT-1, carnitine palmitoyltransferase-1; G6Pase, glucose 6-phosphatase; HMGR, HMG-CoA reductase; PEPCK, phosphoenolpyruvate carboxykinase; TCA, tricarboxylic acid.
